MNXR170669: reaction in the MetaNetX namespace

Reaction: (9Z-hexadecenoyl)-sn-glycero-3-phosphocholine (MNXM1089276) + CoA (MNXM727276) = (9Z)-hexadecenoyl-CoA (MNXM1364251) + sn-glycerol 3-phosphocholine (MNXM1369256)
Not balanced or not checked.

The same reaction in each source database:
- Rhea 56228: (9Z)-hexadecenoyl-CoA + sn-glycerol 3-phosphocholine = (9Z-hexadecenoyl)-sn-glycero-3-phosphocholine + CoA
